O-[-2-acetamido-3-O-(D-1-carboxyethyl)-2-deoxy-beta-D-glucopyranosyl]-2-deoxy-D-glucose (cpd24012) in ModelSEED biochemistry

formula C19H31N2O13, charge -1, mass 496.0; SMILES CC(=O)N[C@H]1[C@H](O[C@H]2[C@H](O)[C@@H](NC(C)=O)C(O)O[C@@H]2CO)O[C@H](CO)[C@@H](O)[C@@H]1O[C@H](C)C(=O)[O-]; InChIKey SJKBAJLKHOPUHW-NNRGKNABSA-M

Synonyms: N-acetyl-beta-D-muramate-(1->4)-N-acetyl-D-glucosamine

MetaCyc CPD-13725; ChEBI 167476

Consumed in:
- H2O + O-[-2-acetamido-3-O-(D-1-carboxyethyl)-2-deoxy-beta-D-glucopyranosyl]-2-deoxy-D-glucose => N-Acetyl-D-glucosamine + N-Acetylmuramate (rxn18005, EC 3.2.1.92)
- O-[-2-acetamido-3-O-(D-1-carboxyethyl)-2-deoxy-beta-D-glucopyranosyl]-2-deoxy-D-glucose [outside] + N(pros)-phospho-L-histidyl-[protein] [inside] <=> 6-phospho-N-acetyl-beta-D-muramate-(1->4)-N-acetyl-D-glucosamine [inside] + L-histidyl-[protein] [inside] (rxn56166)